MNXR105306: 2-Oxoglutaramate amidohydrolase

Reaction: 2-oxoglutaramate (MNXM1091725) + H2O (WATER) = 2-oxoglutarate (MNXM1368744) + NH4(+) (MNXM729302)
Mass and charge balanced.
EC numbers: 3.5.1.-; 3.5.1.111 (2-oxoglutaramate amidase); 3.5.1.3 (omega-amidase)

The same reaction in each source database:
- BiGG OXOGAH_h (2-Oxoglutaramate amidohydrolase): 2-Oxoglutarate + Ammonium = H2O H2O + 2-Oxoglutaramate
- BiGG OXOGAH_m (2-Oxoglutaramate amidohydrolase): 2-Oxoglutarate + Ammonium = H2O H2O + 2-Oxoglutaramate
- BiGG r0085 (2-Oxoglutaramate amidohydrolase Glutamate metabolism): 2-Oxoglutarate + Ammonium = H2O H2O + 2-oxoglutaramate
- BiGG r0086 (2-Oxoglutaramate amidohydrolase Glutamate metabolism): 2-Oxoglutarate + Ammonium = H2O H2O + 2-oxoglutaramate
- KEGG R00269 (2-oxoglutaramate amidohydrolase): 2-Oxoglutaramate + H2O <=> 2-Oxoglutarate + Ammonia
- MetaCyc RXN-13072: 2-oxoglutaramate + H2O => 2-oxoglutarate + ammonium
- Rhea 32963: 2-oxoglutaramate + H2O = 2-oxoglutarate + NH4(+)
- SABIO-RK 771: H2O + 2-Oxoglutaramate = NH3 + 2-Oxoglutarate
- ModelSEED rxn00200 (2-oxoglutaramate amidohydrolase; 2-Oxoglutaramate amidohydrolase; 2-ketoglutaramate amidase; R00269): H2O + 2-Oxoglutaramate = NH3 + 2-Oxoglutarate
- ModelSEED rxn23361 (2-ketoglutaramate amidase; 2-Oxoglutaramate amidohydrolase; 2-oxoglutaramate amidohydrolase; RXN-13072.c): H2O + 2-Oxoglutaramate = NH3 + 2-Oxoglutarate
- ModelSEED rxn31885 (2-Oxoglutaramate amidohydrolase; 2-ketoglutaramate amidase; 2-oxoglutaramate amidohydrolase; rxn565_p): H2O + 2-Oxoglutaramate = NH3 + 2-Oxoglutarate
- VMH r0085: Water + 2-oxoglutaramate => Ammonium + 2-Oxoglutarate
- VMH r0086: Water + 2-oxoglutaramate => 2-Oxoglutarate + Ammonium
